EC 4.2.1.95: kievitone hydratase (BRENDA)
Reaction: Kievitone hydrate = Kievitone + H2O
Class: Lyases > Carbon-oxygen lyases > Hydro-lyases
Synonyms: hydratase, kievitone, KHase
MetaCyc pathways: kievitone detoxification

Turbek, C.S.; Smith, D.A.; Schardl, C.L. An extracellular enzyme from Fusarium solani f. sp. phaseoli which catalyzes hydration of the isoflavonoid phytoalexin phaseolidin (1992), FEMS Microbiol. Lett., 94, 187-190.
Organisms: Fusarium phaseoli
Substrates and products: kievitone + H2O -> kievitone hydrate
Source tissue: culture filtrate
Molecular weight: 97000-102000 Da (non-denaturing PAGE)
Temperature optimum: 27 °C (assay at)

Turbek, C.S.; Li, D.; Choi, G.H.; Schardl, C.L.; Smith, D.A. Induction and purification of kievitone hydratase from Fusarium solani f. sp. phaseoli (1990), Phytochemistry, 29, 2841-2846.
Organisms: Fusarium phaseoli
Substrates and products: kievitone + H2O -> kievitone hydrate
Post-translational modification: glycoprotein
Subunits: dimer (2 * 47000-49000, SDS-PAGE)
Molecular weight: 97000-102000 Da

Cleveland, T.E.; Smith, D.A. Partial purification, and further characterization, of kievitone hydratase from cel--free culture filtrates of Fusarium solani f. sp. phaseoli (1983), Physiol. Plant Pathol., 22, 129-142.
Organisms: Fusarium phaseoli
Substrates and products: kievitone + H2O -> kievitone hydrate
KM: 0.0175 mM for Kievitone (pH 5.5, 27°C)
Source tissue: culture filtrate
Post-translational modification: glycoprotein
Molecular weight: 97000-102000 Da (electrophoresis); 173000-175000 Da
pH optimum: 5.5 (at 27°C)
Temperature optimum: 55 °C
pI: 5.1 (isoelectric focusing)
Purification: partial

Kuhn, P.J.; Smith, D.A. Isolation from Fusarium solani f. sp. phaseoli of an enzymic system responsible for kievitone and phaseolidin detoxification (1979), Physiol. Plant Pathol., 14, 179-190.
Organisms: Fusarium phaseoli
Substrates and products: kievitone + H2O -> kievitone hydrate
Molecular weight: 173000-175000 Da (gel filtration)
Purification: partial

Li, D.; Chung, K.R.; Smidt, D.A.; Schardl, C.L. The fusarin solani gene encoding kievitone hydratase, a secreted enzyme that catalyzes detoxification of a phytoalexin (1995), Mol. Plant Microbe Interact., 8, 388-397.
Organisms: Fusarium phaseoli
Natural substrates and products: the enzyme is a virulence factor, enzyme catalyses detoxification of a bean phytoalexin
Substrates and products: kievitone + H2O -> kievitone hydrate
Cloning: expression in Neurospora crassa and Emericella nidulans

Engleder, M.; Horvat, M.; Emmerstorfer-Augustin, A.; Wriessnegger, T.; Gabriel, S.; Strohmeier, G.; Weber, H.; Mueller, M.; Kaluzna, I.; Mink, D.; Schuermann, M.; Pichler, H. Recombinant expression, purification and biochemical characterization of kievitone hydratase from Nectria haematococca (2018), PLoS ONE, 13, e0192653 .
Organisms: Fusarium solani, Fusarium solani 77-13-4 / ATCC MYA-4622 / FGSC 9596 / MPVI
Protein: NECHADRAFT_51190 (C7ZKN4), khs (Q00870) (NECHADRAFT_51190 (C7ZKN4): i.e. Fusarium solani subsp. pisi; khs (Q00870): i.e. Fusarium solani subsp. phaseoli) [Fusarium solani]; NECHADRAFT_51190 (C7ZKN4) (i.e. Fusarium solani subsp. pisi) [Fusarium solani 77-13-4 / ATCC MYA-4622 / FGSC 9596 / MPVI]
Natural substrates and products: kievitone hydrate <=> kievitone + H2O [Fusarium solani, Fusarium solani 77-13-4 / ATCC MYA-4622 / FGSC 9596 / MPVI]
Substrates and products: 8-prenylnaringenin + H2O <=> 8-prenylnaringenin hydrate (low activity) [Fusarium solani, Fusarium solani 77-13-4 / ATCC MYA-4622 / FGSC 9596 / MPVI]; 8-prenylnaringenin hydrate <=> 8-prenylnaringenin + H2O [Fusarium solani, Fusarium solani 77-13-4 / ATCC MYA-4622 / FGSC 9596 / MPVI]; isoxanthohumol + H2O <=> isoxanthohumol hydrate [Fusarium solani]; isoxanthohumol hydrate <=> isoxanthohumol + H2O [Fusarium solani]; kievitone + H2O <=> kievitone hydrate (best substrate) [Fusarium solani, Fusarium solani 77-13-4 / ATCC MYA-4622 / FGSC 9596 / MPVI]; substrate specificity analysis of the heterologously expressed recombinant enzyme, confirmation of HO-XN formation from XN by 1H-NMR and 13C-NMR in vitro [Fusarium solani, Fusarium solani 77-13-4 / ATCC MYA-4622 / FGSC 9596 / MPVI]; xanthohumol <=> ? (XN, high activity with the recombinant enzyme) [Fusarium solani]; xanthohumol + H2O <=> xanthohumol hydrate (XN, high activity with the recombinant enzyme) [Fusarium solani]; xanthohumol hydrate <=> xanthohumol + H2O [Fusarium solani]
KM: Michaelis-Menten kinetics [Fusarium solani]; 0.98 mM for xanthohumol (pH 6.0, 35°C, recombinant enzyme) [Fusarium solani]
kcat: 4.77 s-1 for xanthohumol (pH 6.0, 35°C, recombinant enzyme) [Fusarium solani]
kcat/KM: 4.88 mM-1 s-1 for xanthohumol (pH 6.0, 35°C, recombinant enzyme) [Fusarium solani]
Function: evolution (the enzyme belongs to the hydro-lyases, which are able to catalyze the highly selective, reversible addition of water to non-activated carbon-carbon double bonds and, thereby, generate primary, secondary or tertiary alcohols) [Fusarium solani]; evolution (the enzyme is a member of the hydrolyase enzyme group) [Fusarium solani]; evolution (the enzyme is a member of the hydrolyase enzyme group. Hydro-lyases are able to catalyze the highly selective, reversible addition of water to non-activated carbon-carbon double bonds and, thereby, generate primary, secondary or tertiary alcohols) [Fusarium solani]; physiological function (kievitone hydratase catalyzes the addition of water to the double bond of the prenyl moiety of plant isoflavonoid kievitone and, thereby, forms the tertiary alcohol hydroxy-kievitone. In nature, this conversion is associated with a defense mechanism of fungal pathogens against phytoalexins generated by host plants after infection) [Fusarium solani]
Localisation: the enzyme contains a 19 amino acid-long N-terminal signal peptide whose cleavage site is predicted between alanine 19 and lysine 20. Absence of nucleotide cofactors is assumed due to the absence of a conserved nucleotide binding motif [Fusarium solani]; the enzyme contains a 19 amino acid-long N-terminal signal peptide whose cleavage site is predicted between alanine 19 and serine 20. The signal peptide is absent from the predominantly secreted mature enzyme [Fusarium solani]
Post-translational modification: glycoprotein (N-glycosylation) [Fusarium solani]; glycoprotein (the enzyme contains four typical consensus sequences for N-linked glycosylation. The temperature stability of the enzyme is apparently not affected by deglycosylation in vivo, while in vitro activity assays show that the activity of the deglycosylated enzyme is approx. 30% lower compared to the glycosylated control) [Fusarium solani]
Subunits: homodimer [Fusarium solani]; homodimer (2 * 48000, recombinant His-tagged mature and glycosylated enzyme, SDS-PAGE) [Fusarium solani]
Molecular weight: 75000 Da (recombinant His-tagged mature and glycosylated enzyme, gel filtration) [Fusarium solani]
pH optimum: 6 (recombinant enzyme) [Fusarium solani]
pH range: 4-8 (activity range, recombinant enzyme, profile overview) [Fusarium solani]
Temperature optimum: 35 °C (recombinant enzyme) [Fusarium solani]
Thermal stability: the temperature stability of the enzyme is apparently not affected by deglycosylation in vivo, while in vitro activity assays show that the activity of the deglycosylated enzyme is approx. 30% lower compared to the glycosylated control [Fusarium solani]
Organic solvents: chloroform (does affect the activity up to 5%, slight inhibition of xanthohumol hydrate formation at 10%, moderate inhibition at 30%) [Fusarium solani]; DMSO (slight inhibition of xanthohumol hydrate formation at 5%, higher inhibition at 10%, complete inhibition at 30%) [Fusarium solani]; dodecane (does affect the activity up to 30%) [Fusarium solani]; Ethanol (does affect the activity up to 5%, moderate inhibition of xanthohumol hydrate formation at 10%, strong inhibition at 30%) [Fusarium solani]; hexane (does affect the activity up to 25%, slight inhibition of xanthohumol hydrate formation at 30%) [Fusarium solani]; the polarity of the organic solvent is a determining factor for its effect on NhKHS activity, with increasing solubility in water resulting in a more distinct impact. This might be caused by an enhanced perturbing effect on the hydration shell of the enzyme [Fusarium solani]
Cloning: DNA and amino acid sequence determination and analysis, sequence comparisons, higher functional recombinant expression of codon-harmonized gene encoding the enzyme in Pichia pastoris (i.e. Komagataella phaffii) strain CBS7435 as C-terminally His10-tagged protein, the mature enzyme is secreted. Upscaling tests show that Pichia pastoris is a most appropriate host for producing high amounts of recombinant NhKHS [Fusarium solani]; DNA and amino acid sequence determination and analysis, sequence comparisons, lower functional recombinant expression of codon-harmonized gene encoding the enzyme in Pichia pastoris (i.e. Komagataella phaffii) strain CBS7435 as C-terminally His10-tagged protein [Fusarium solani]
Purification: recombinant His10-tagged enzyme from Pichia pastoris strain CBS7435 by nickel affinity chromatography and gel filtration [Fusarium solani]
Application: synthesis (due to its catalytic properties and apparent substrate promiscuity, enzyme NhKHS is a promising enzyme for the biocatalytic production of tertiary alcohols. The production of enantiopure tertiary alcohols is a major challenge of organic synthesis as these functional groups are widely applicable for the generation of pharmaceuticals or other bioactive compounds) [Fusarium solani]; synthesis (due to its catalytic properties and apparent substrate promiscuity, enzyme NhKHS is a promising enzyme for the biocatalytic production of tertiary alcohols. The production of enantiopure tertiary alcohols is a major challenge of organic synthesis as these functional groups are widely applicable for the generation of pharmaceuticals or other bioactive compounds. The compatibility of enzyme NhKHS with nonpolar organic solvents is beneficial for a number of biocatalytic applications, e.g. in general for conversion of hydrophobic substrates) [Fusarium solani]
Names used: FsKHS [Fusarium solani]; NhKHS [Fusarium solani]